A lipid-related gene of Arabidopsis thaliana (LIPID MAPS Proteome Database).

EC Number: 2.3.1.20
Catalytic Activity: Acyl-CoA + 1,2-diacylglycerol = CoA + triacylglycerol.
Disruption Phenotype: No decrease in oil content. {ECO:0000269 PubMed:20040537}.
Function: Catalyzes the terminal and only committed step in triacylglycerol synthesis by using diacylglycerol and fatty acyl CoA as substrates. Required for storage lipid synthesis (By similarity). {ECO:0000250}.
Pathway: Glycerolipid metabolism; triacylglycerol biosynthesis.
Similarity: Belongs to the diacylglycerol acyltransferase family. {ECO:0000305}.
Subcellular Location: Endoplasmic reticulum membrane {ECO:0000305}; Multi-pass membrane protein {ECO:0000305}.
Tissue Specificity: Ubiquitous. Lower levels in seeds than in other tissues. {ECO:0000269 PubMed:20101470}.
BioCyc pathways: triacylglycerol biosynthesis
Reactome pathways: Acyl chain remodeling of DAG and TAG; Glycerophospholipid biosynthesis
GO function: diacylglycerol O-acyltransferase activity (IDA)
GO process: glycerol metabolic process (IEA); triglyceride biosynthetic process (IDA)
GO component: endoplasmic reticulum (IEA); integral component of membrane (IEA)
Domains: Diacylglycerol acyltransferase

The entry described above is AT3G51520, diacylglycerol O-acyltransferase 2 (Arabidopsis thaliana).